Tpp1 (MGI:MGI:1336194)
Organism: Mus musculus
Type: Gene Ontology causal activity model

Annotated activities:
- Tpp1 acts causally upstream of or within neuromuscular process controlling balance [mutant phenotype: PMID 15483130]
- Tpp1 acts causally upstream of or within lysosome organization (occurs in brainstem; occurs in CNS neuron (sensu Vertebrata)) [mutant phenotype: PMID 15483130]
- Tpp1 acts causally upstream of or within lysosome organization (occurs in CNS neuron (sensu Vertebrata); occurs in hippocampus) [mutant phenotype: PMID 15483130]
- Tpp1 acts causally upstream of or within lysosome organization (occurs in thalamus; occurs in CNS neuron (sensu Vertebrata)) [mutant phenotype: PMID 15483130]
- Tpp1 acts causally upstream of or within lysosome organization (occurs in CNS neuron (sensu Vertebrata); occurs in cerebral cortex) [mutant phenotype: PMID 15483130]
- Tpp1 acts causally upstream of or within lysosome organization (occurs in cerebellum; occurs in CNS neuron (sensu Vertebrata)) [mutant phenotype: PMID 15483130]
- Tpp1 acts causally upstream of or within lysosome organization (occurs in CNS neuron (sensu Vertebrata); occurs in corpus striatum) [mutant phenotype: PMID 15483130]
- Tpp1 acts causally upstream of or within lysosomal protein catabolic process [mutant phenotype: PMID 28728022]
- Tpp1 acts causally upstream of or within lysosome organization (occurs in spinal cord; occurs in motor neuron) [mutant phenotype: PMID 15483130]
- Tpp1 acts causally upstream of or within lysosome organization (occurs in sensory neuron; occurs in dorsal root ganglion) [mutant phenotype: PMID 15483130]
- Tpp1 has tripeptidyl-peptidase activity [direct assay: PMID 28728022]
Other statements:
- Tpp1 (located in mitochondrion (part of brain)) [high throughput direct assay: PMID 14651853]
- Tpp1 (located in mitochondrion (part of heart)) [high throughput direct assay: PMID 14651853]
- Tpp1 (located in mitochondrion (part of liver)) [high throughput direct assay: PMID 14651853]
- Tpp1 (located in mitochondrion (part of metanephros)) [high throughput direct assay: PMID 14651853]